taurine degradation III

Source: MetaCyc pathway diagram

Identifier: TAURINEDEG-PWY

Processes:
1. taurine + 2-oxoglutarate <=> sulfoacetaldehyde + glu
   catalysed by: taurine:α-ketoglutarate aminotransferase (needs or is activated by PLP) (inhibited by L-cycloserine, hydroxylamine, Hg2+); Toa
